Pathway: dUMP biosynthesis
Organism: Francisella tularensis subsp. novicida (strain ATCC 15482 / CCUG 33449 / U112)

Class: Pyrimidine metabolism

Sub-pathway: dUMP from dCTP (dUTP route)
Step 1 of 2: dCTP deaminase, gene dcd (FTN_0873), UniProt A0Q696, EC 3.5.4.13
  dCTP + H2O + H(+) = dUTP + NH4(+) [RHEA:22680]
  Evidence for the pathway: by sequence model
Step 2 of 2: Deoxyuridine 5'-triphosphate nucleotidohydrolase, gene dut (FTN_0233), UniProt A0Q4H7, EC 3.6.1.23
  dUTP + H2O = dUMP + diphosphate + H(+) [RHEA:10248]
  Cofactors: Mg(2+)
  Function: This enzyme is involved in nucleotide metabolism: it produces dUMP, the immediate precursor of thymidine nucleotides and it decreases the intracellular concentration of dUTP so that uracil cannot be incorporated into DNA.
  Evidence for the pathway: by sequence model
